MNXR172733: phosphomannomutase

Reaction: alpha-D-Mannose 6-phosphate (MNXM1100134) = alpha-D-mannose 1-phosphate (MNXM1106057)
Not balanced or not checked.
Compounds:
- alpha-D-Mannose 6-phosphate (MNXM1100134; sabiorkM:30872)
- alpha-D-mannose 1-phosphate (MNXM1106057; chebi:58409), C6H11O9P, charge -2, SMILES O=P([O-])([O-])O[C@H]1O[C@H](CO)[C@@H](O)[C@H](O)[C@@H]1O
EC numbers: 5.4.2.8 (phosphomannomutase)

The same reaction in each source database:
- SABIO-RK 14927: alpha-D-Mannose 1-phosphate = alpha-D-Mannose 6-phosphate
